SF3B5: pathway-derived functional interactions
Reactome functional interaction network. Organism: Homo sapiens.

SF3B5 acts on [catalysis, same complex, shared input] ACIN1, AQR, BCAS2, BUD13, BUD31, CCDC12, CDC5L, CRNKL1, CTNNBL1, CWC15, CWC22, CWC25, CWC27, DHX16, DHX38, EIF4A3, GPKOW, HSPA8, ISY1, MFAP1, PLRG1, PNN, PPIE, PPIL1, PPIL2, PPIL3, PRCC, PRPF19, PRPF38A, RBM22, RBMX2, RNF113A, RNPS1, SAP18, SNIP1, SNW1, UBL5, WBP4, XAB2, ZMAT2, ZNF830.
SF3B5 acts on [catalysis, shared input] CASC3, DHX35, GPATCH1, MAGOH, MAGOHB, NSRP1, PPIG, PPIL4, PPWD1, RBM8A, SYF2, UPF3B, WDR70, YJU2.
SF3B5 acts on and is acted on by [catalysis, same complex, shared input] PQBP1, WBP11.
SF3B5 is acted on by [catalysis, same complex, shared input] DDX5, DHX9, FUS, GTF2F1, GTF2F2, HNRNPA1, HNRNPA2B1, HNRNPA3, HNRNPC, HNRNPD, HNRNPF, HNRNPH1, HNRNPH2, HNRNPK, HNRNPL, HNRNPM, HNRNPR, HNRNPU, HTATSF1, NCBP1, NCBP2, PCBP1, PCBP2, POLR2A, POLR2B, POLR2C, POLR2D, POLR2E, POLR2F, POLR2G, POLR2H, POLR2I, POLR2J, POLR2K, POLR2L, PRPF40A, PTBP1, RBM10, RBM25, RBM39, RBMX, SNRNP70, SNRPA, SNRPB, SNRPC, SNRPD1, SNRPD2, SNRPD3, SNRPE, SNRPF, SNRPG, SRRM2, SRRT, SRSF1, SRSF10, SRSF11, SRSF12, SRSF2, SRSF3, SRSF4, SRSF5, SRSF6, SRSF7, SRSF8, SRSF9, SUGP1, TRA2B, U2AF1, U2AF1L4, U2AF2, YBX1.
SF3B5 is acted on by [catalysis, shared input] LUC7L3, RBM7, SF1.
SF3B5 is acted on by [expression control] ELF1.
SF3B5 is functionally linked, without direction, to [same complex, shared input] ALYREF, CCAR1, CDC40, DDX23, DDX39B, DNAJC8, EFTUD2, IK, LSM2, LSM3, LSM4, LSM5, LSM6, LSM7, LSM8, MTREX, PDCD7, PPIH, PPP1R8, PRP4K, PRPF3, PRPF31, PRPF4, PRPF6, PRPF8, RBM42, RBM5, SART1, SMU1, SNRNP200, SNRNP25, SNRNP27, SNRNP35, SNRNP40, SNRNP48, SNU13, SRRM1, TCERG1, TXNL4A, USP39, ZRSR2.
SF3B5 is functionally linked, without direction, to [same complex] CD2BP2, CHERP, CLP1, CPSF1, CPSF2, CPSF3, CPSF4, CPSF6, CPSF7, CSTF1, CSTF2, CSTF2T, CSTF3, DDX42, DDX46, DHX15, ELAVL1, ELAVL2, FIP1L1, HNRNPA0, HNRNPUL1, NUDT21, PABPN1, PAPOLA, PCF11, PHF5A, PUF60, RBM17, RNPC3, SF3A1, SF3A2, SF3A3, SF3B1, SF3B2, SF3B3, SF3B4, SF3B6, SMNDC1, SNRPA1, SNRPB2, SNRPN, SYMPK, U2SURP, WDR33, ZCRB1, ZMAT5.